RAS/MAPK pathway
The RET gene encodes RET protein, which triggers intracellular signaling pathways for enteric neurogenesis, and RET mutation results in Hirschsprung's disease. Chacchu Bhattarai, et al. AIMS Neurosci. 2022;9(1):128-149. PMC8941195, F2

Possible Homo sapiens genes, matched automatically to the figure's text: GRB2, JUNB, ATF2
